Reaction: L-Methionine S-oxide + Reduced benzyl viologen <-> H2O + L-Methionine + Oxidized benzyl viologen (SABIO-RK)
MetaNetX Reaction: MNXR172099

Escherichia coli: L-methionine (S)-S-oxide reductase (EC 1.8.4.13), bisC (P20099). Source: Methionine sulfoxide reduction and assimilation in Escherichia coli: new role for the biotin sulfoxide reductase BisC (PMID 15601707).
  Reduced benzyl viologen + L-Methionine S-oxide => Oxidized benzyl viologen + H2O + L-Methionine; recombinant; pH 6.5, 37 °C; kcat/Km(L-Methionine S-oxide) 3000 M^-1 s^-1, concentration(Reduced benzyl viologen) 0.357 mg/ml, Km(L-Methionine S-oxide) 1.7e-05 M, concentration(L-Methionine S-oxide) 4.75e-06 to 0.0028 M, kcat 0.05333 s^-1, concentration(unknown compound) 9e-09 M